Target: BTBD19
Organism: Homo sapiens
Identifier: C9JJ37
Protein name: BTB/POZ domain-containing protein 19

Regulation collected from pathway and interaction resources:
- AR (Androgen receptor) regulates transcription of BTBD19 [HTRIdb; PMID 20610535]
- FOXP3 (Forkhead box protein P3) regulates transcription of BTBD19 [HTRIdb; PMID 20554955]